UstF2, Flavin-containing monooxygenase (MITE MITE0000286; uniprot B8NM73, genpept EED49424.1)

Organism: Aspergillus flavus NRRL3357
Cluster: ustiloxin B (MIBiG BGC0000627)
Cofactors: FAD, NADP
Diverging sequences between UniProt ID 'B8NM73' and GenPept ID 'EED49424.1' due to erroneous gene model prediction of the latter.

Reaction 1: decarboxylation, dehydration, hydroxylation. Conversion of ustiloxin H to its oxime-derivative through two sequential N-hydroxylations followed by a decarboxylative dehydration
  CC[C@@]1(C)Oc2cc(c(S(=O)C[C@H](N)C(=O)O)cc2O)[C@@H](O)[C@H](NC)C(=O)N[C@@H](C)C(=O)N[C@@H]1C(=O)NCC(=O)O => CC[C@@]1(C)Oc2cc(c(S(=O)CC=NO)cc2O)[C@@H](O)[C@H](NC)C(=O)N[C@@H](C)C(=O)N[C@@H]1C(=O)NCC(=O)O (Conversion of ustiloxin H to its oxime-derivative through two sequential N-hydroxylations followed by a decarboxylative dehydration) [intermediate]
  reaction SMARTS: [#8:1]=[#6:2]1-[#6@:22](-[#6@@:25](-[#6:27]2:[#6:33](-[#16:34](=[#8:41])-[#6:35]-[#6@:36](/[#7])-[#6](=[#8])-[#8]):[#6:32]:[#6:30](-[#8:31]):[#6:29](-[#8:20]-[#6@@:16](-[#6:18]-[#6:19])(\[#6:17])-[#6@@:8](\[#6:9](=[#8:15])-[#7:10]-[#6:11]-[#6:12](=[#8:14])-[#8:13])-[#7:7]-[#6:6](=[#8:21])-[#6@:4](/[#6:5])-[#7:3]-1):[#6:28]:2)/[#8:26])/[#7:23]-[#6:24]>>[#8:1]=[#6:2]1-[#6@:22](-[#6@@:25](-[#6:27]2:[#6:33](-[#16:34](=[#8:41])-[#6:35]-[#6:36]=[#7]-[#8]):[#6:32]:[#6:30](-[#8:31]):[#6:29](-[#8:20]-[#6@@:16](-[#6:18]-[#6:19])(\[#6:17])-[#6@@:8](\[#6:9](=[#8:15])-[#7:10]-[#6:11]-[#6:12](=[#8:14])-[#8:13])-[#7:7]-[#6:6](=[#8:21])-[#6@:4](/[#6:5])-[#7:3]-1):[#6:28]:2)/[#8:26])/[#7:23]-[#6:24]
  evidence: In vitro assay, Knock-out studies; doi:10.1002/anie.201602611

References: doi:10.1002/anie.201602611